GAL3ST1 (Homo sapiens): relations recorded in Recon X
These relations were computed from reaction records, so a cited paper may support only one of the underlying steps.

GAL3ST1 catalyses a step that follows the step catalysed by B3GNT3 [PMID 1330860]; B4GALT6 [PMID 7930586, 9030544]; PAPSS1 [PMID 1330860, 8830034, 9668121, 11931637, 12716056]; PAPSS2 [PMID 1330860, 8830034, 9668121, 11931637, 12716056]; SLC35B2 [PMID 1330860, 8619989, 8830034, 9030544, 12716889, 16492677 and 1 more].
GAL3ST1 catalyses a step that precedes the step catalysed by BPNT1 [PMID 1330860, 8830034, 10224133].
GAL3ST1 controls consumption of 3'-phosphonato-5'-adenylyl sulfate(4-) [PMID 1330860, 8830034, 9030544, 23574804]; Digalactosylceramide [PMID 9030544]; N-acyl-beta-D-galactosylsphingosine [PMID 8830034, 9030544]; beta-D-galactosyl-(1->4)-beta-D-glucosyl-(1<->1)-N-acylsphingosine [PMID 1330860, 8830034, 9030544, 23574804]; psychosine(1+) [PMID 1330860].
GAL3ST1 controls production of 1-(3-O-sulfo-beta-D-galactosyl-(1->4)-beta-D-glucosyl)-N-acylsphingosine [PMID 1330860]; adenosine 3',5'-bismonophosphate(4-) [PMID 1330860, 8830034, 9030544, 23574804]; psychosine sulfate [PMID 1330860].